MNXR174280: ribonuclease V

Reaction: 3'-AMP = Poly-A-Tails + H2O
Not balanced or not checked.
Compounds:
- 3'-AMP (MNXM1102173; chebi:60880), C10H12N5O7P, charge -2, SMILES NC1=NC=NC2=C1N=CN2[C@@H]1O[C@H](CO)[C@@H](OP(=O)([O-])[O-])[C@H]1O
- Poly-A-Tails (MNXM728308; seedM:cpd27889), C20H22N10O16P3*2, charge -3, SMILES [*]OP(=O)([O-])OC[C@H]1O[C@@H](N2C=NC3=C(N)N=CN=C32)[C@H](O)[C@@H]1OP(=O)([O-])OC[C@H]1O[C@@H](N2C=NC3=C(N)N=CN=C32)[C@H](O)[C@@H]1OP(=O)([O-])O[*]
- H2O (WATER; mnx:WATER), H2O, charge 0, SMILES [H]O[H]
EC numbers: 3.1.27.8 (ribonuclease V)

The same reaction in each source database:
- ModelSEED rxn17846 (ribonuclease V; 3.1.27.8-RXN.c; endoribonuclease V): H2O + Poly-A-Tails = 3'-AMP
